# Desmosterol (made or released through Dhcr7)
Organism: Mus musculus

Receptors in cell-cell communication lists:
1. Nr1h2 (Oxysterols receptor LXR-beta): listed by CellChatDB v2; Desmosterol signalling; non-protein signaling
2. Nr1h3 (Oxysterols receptor LXR-alpha): listed by CellChatDB v2; Desmosterol signalling; non-protein signaling